MNXR108081: trans-4-hydroxy-L-proline 2-epimerase

Reaction: cis-4-hydroxy-D-proline (MNXM2813) = trans-4-hydroxy-L-proline (MNXM736064)
Mass and charge balanced.
EC numbers: 5.1.1.8 (4-hydroxyproline epimerase)

The same reaction in each source database:
- KEGG R03296 (trans-4-hydroxy-L-proline 2-epimerase): Hydroxyproline <=> cis-4-Hydroxy-D-proline
- MetaCyc 4-HYDROXYPROLINE-EPIMERASE-RXN: trans-4-hydroxy-L-proline <=> (4R)-4-hydroxy-D-proline
- Rhea 21152: trans-4-hydroxy-L-proline = cis-4-hydroxy-D-proline
- SABIO-RK 3114: trans-4-Hydroxy-L-proline = cis-4-Hydroxy-D-proline
- ModelSEED rxn02360 (trans-4-Hydroxy-L-proline 2-epimerase; 4-hydroxyproline 2-epimerase; 4-hydroxyproline epimerase; L-hydroxyproline epimerase; R03296; hydroxyproline 2-epimerase; hydroxyproline epimerase): trans-4-Hydroxy-L-proline = cis-4-Hydroxy-D-proline
- VMH 4HPROI: trans-4-hydroxy-L-proline => cis-4-Hydroxy-D-proline
